Pathway figure: Hyperglycemic environment activates a number of metabolic pathways in the retina, including PKC, AGEs, hexosamine pathway (Hexosam), polyol pathway (POP), oxidative stress (Oxid stress) and increases inflammatory mediators (inflam)
Paper: Oxidative stress and epigenetic modifications in the pathogenesis of diabetic retinopathy. Renu A. Kowluru, et al. Prog Retin Eye Res. 2015 Sep;48:40-61. PMC6697077, Fig. 4
Candidate Homo sapiens genes, from OCR of the figure and alias matching: PRKD3, PRKCA, PRKCD, PRKCG, PRKCB, PRKCE, PRKCQ, PRKCH, PRKCI, PRKCZ

Caption: Hyperglycemic environment activates a number of metabolic pathways in the retina, including PKC, AGEs, hexosamine pathway (Hexosam), polyol pathway (POP), oxidative stress (Oxid stress) and increases inflammatory mediators (inflam). These all lead to increase in mitochondrial ROS. Increased mitochondrial ROS, instead can also activate these metabolic pathways, suggesting two way interactions between various metabolic abnormalities and mitochondrial damage. Damaged mitochondria, via accelerating apoptosis of capillary cells, result in acellular capillaries and pericyte ghosts.
